(E)-caffeyl aldehyde + NADP(+) + CoA = (E)-caffeoyl-CoA + NADPH + H(+)
Rhea reaction RHEA:74867

Left side:
- (E)-caffeyl aldehyde [3,4-dihydroxycinnamaldehyde]: CHEBI:28323; formula C9H8O3, charge 0; SMILES O=C/C=C/c1ccc(O)c(O)c1
- NADP(+) [NADP(3−)]: CHEBI:58349; formula C21H25N7O17P3, charge -3; SMILES NC(=O)c1ccc[n+]([C@@H]2O[C@H](COP(=O)([O-])OP(=O)([O-])OC[C@H]3O[C@@H](n4cnc5c(N)ncnc54)[C@H](OP(=O)([O-])[O-])[C@@H]3O)[C@@H](O)[C@H]2O)c1
- CoA [coenzyme A(4−)]: CHEBI:57287; formula C21H32N7O16P3S, charge -4; SMILES CC(C)(COP(=O)([O-])OP(=O)([O-])OC[C@H]1O[C@@H](n2cnc3c(N)ncnc32)[C@H](O)[C@@H]1OP(=O)([O-])[O-])[C@@H](O)C(=O)NCCC(=O)NCCS
Right side:
- (E)-caffeoyl-CoA [trans-caffeoyl-CoA(4−)]: CHEBI:87136; formula C30H38N7O19P3S, charge -4; SMILES CC(C)(COP(=O)([O-])OP(=O)([O-])OC[C@H]1O[C@@H](n2cnc3c(N)ncnc32)[C@H](O)[C@@H]1OP(=O)([O-])[O-])[C@@H](O)C(=O)NCCC(=O)NCCSC(=O)/C=C/c1ccc(O)c(O)c1
- NADPH [NADPH(4−)]: CHEBI:57783; formula C21H26N7O17P3, charge -4; SMILES NC(=O)C1=CN([C@@H]2O[C@H](COP(=O)([O-])OP(=O)([O-])OC[C@H]3O[C@@H](n4cnc5c(N)ncnc54)[C@H](OP(=O)([O-])[O-])[C@@H]3O)[C@@H](O)[C@H]2O)C=CC1
- H(+) [hydron]: CHEBI:15378; formula H, charge 1; SMILES [H+]
Reaction SMILES (left to right): [H]C(=O)/C=C/C1=CC(O)=C(O)C=C1.NC(=O)C1=CC=C[N+]([C@@H]2O[C@H](COP(=O)([O-])OP(=O)([O-])OC[C@H]3O[C@@H](N4C=NC5=C4N=CN=C5N)[C@H](OP(=O)([O-])[O-])[C@@H]3O)[C@@H](O)[C@H]2O)=C1.CC(C)(COP(=O)([O-])OP(=O)([O-])OC[C@H]1O[C@@H](N2C=NC3=C2N=CN=C3N)[C@H](O)[C@@H]1OP(=O)([O-])[O-])[C@@H](O)C(=O)NCCC(=O)NCCS>>CC(C)(COP(=O)([O-])OP(=O)([O-])OC[C@H]1O[C@@H](N2C=NC3=C2N=CN=C3N)[C@H](O)[C@@H]1OP(=O)([O-])[O-])[C@@H](O)C(=O)NCCC(=O)NCCSC(=O)/C=C/C1=CC(O)=C(O)C=C1.NC(=O)C1=CN([C@@H]2O[C@H](COP(=O)([O-])OP(=O)([O-])OC[C@H]3O[C@@H](N4C=NC5=C4N=CN=C5N)[C@H](OP(=O)([O-])[O-])[C@@H]3O)[C@@H](O)[C@H]2O)C=CC1.[H+]
Status: approved, chemically balanced.
Cross-references: KEGG R01941

Enzymes curated in Swiss-Prot (2 proteins, 1 organisms):
- Medicago truncatula (Barrel medic) (Medicago tribuloides): CCR1, Cinnamoyl-CoA reductase 1 (A0A072VDF2; physiological direction right-to-left; experimental; PMID:20876124); CCR2, Cinnamoyl-CoA reductase 2 (G7JEE5; physiological direction right-to-left; experimental; PMID:20876124)

Literature: PMID:20876124
